L-arginine biosynthesis in Neurospora crassa (strain ATCC 24698 / 74-OR23-1A / CBS 708.71 / DSM 1257 / FGSC 987)

Class: Amino-acid biosynthesis

Sub-pathway: L-ornithine and N-acetyl-L-glutamate from L-glutamate and N(2)-acetyl-L-ornithine (cyclic)
Step 1 of 1: Arginine biosynthesis bifunctional protein ArgJ, mitochondrial, gene B9K17.150, UniProt A7UWD5, EC 2.3.1.35, 2.3.1.1
  N(2)-acetyl-L-ornithine + L-glutamate = N-acetyl-L-glutamate + L-ornithine [RHEA:15349]
  L-glutamate + acetyl-CoA = N-acetyl-L-glutamate + CoA + H(+) [RHEA:24292]
  Location: Mitochondrion matrix
  Function: Catalyzes two activities which are involved in the cyclic version of arginine biosynthesis: the synthesis of acetylglutamate from glutamate and acetyl-CoA, and of ornithine by transacetylation between acetylornithine and glutamate.
  Evidence for the pathway: by sequence model

Sub-pathway: N(2)-acetyl-L-ornithine from L-glutamate
Step 1 of 4: Arginine biosynthesis bifunctional protein ArgJ, mitochondrial, gene B9K17.150, UniProt A7UWD5, EC 2.3.1.35, 2.3.1.1
  N(2)-acetyl-L-ornithine + L-glutamate = N-acetyl-L-glutamate + L-ornithine [RHEA:15349]
  L-glutamate + acetyl-CoA = N-acetyl-L-glutamate + CoA + H(+) [RHEA:24292]
  Location: Mitochondrion matrix
  Function: Catalyzes two activities which are involved in the cyclic version of arginine biosynthesis: the synthesis of acetylglutamate from glutamate and acetyl-CoA, and of ornithine by transacetylation between acetylornithine and glutamate.
  Evidence for the pathway: by sequence model
Step 1 of 4: Amino-acid acetyltransferase, mitochondrial, gene arg-14, UniProt Q1K8F6, EC 2.3.1.1
  L-glutamate + acetyl-CoA = N-acetyl-L-glutamate + CoA + H(+) [RHEA:24292]
  Regulation: Inhibited by arginine.
  Location: Mitochondrion
  Function: N-acetylglutamate synthase involved in arginine biosynthesis.
Step 2 of 4: Protein arg-6, mitochondrial, gene arg-6, UniProt P54898, EC 1.2.1.38, 2.7.2.8
  N-acetyl-L-glutamate 5-semialdehyde + phosphate + NADP(+) = N-acetyl-L-glutamyl 5-phosphate + NADPH + H(+) [RHEA:21588]
  N-acetyl-L-glutamate + ATP = N-acetyl-L-glutamyl 5-phosphate + ADP [RHEA:14629]
  Location: Mitochondrion
Step 3 of 4: Protein arg-6, mitochondrial, gene arg-6, UniProt P54898, EC 1.2.1.38, 2.7.2.8
  N-acetyl-L-glutamate 5-semialdehyde + phosphate + NADP(+) = N-acetyl-L-glutamyl 5-phosphate + NADPH + H(+) [RHEA:21588]
  N-acetyl-L-glutamate + ATP = N-acetyl-L-glutamyl 5-phosphate + ADP [RHEA:14629]
  Location: Mitochondrion
Step 4 of 4: Acetylornithine aminotransferase, mitochondrial, gene arg-8, UniProt Q9P3I3, EC 2.6.1.11
  N(2)-acetyl-L-ornithine + 2-oxoglutarate = N-acetyl-L-glutamate 5-semialdehyde + L-glutamate [RHEA:18049]
  Cofactors: pyridoxal 5'-phosphate
  Location: Mitochondrion matrix

Sub-pathway: carbamoyl phosphate from bicarbonate
Step 1 of 1: Carbamoyl phosphate synthase arginine-specific small chain, gene arg-2, UniProt P22572, EC 6.3.5.5
  hydrogencarbonate + L-glutamine + 2 ATP + H2O = carbamoyl phosphate + L-glutamate + 2 ADP + phosphate + 2 H(+) [RHEA:18633] PMID:6243618
  L-glutamine + H2O = L-glutamate + NH4(+) [RHEA:15889]
  Location: Mitochondrion matrix
  Evidence for the pathway: curator inference
Step 1 of 1: Carbamoyl phosphate synthase arginine-specific large chain, mitochondrial, gene arg-3, UniProt Q7SH52, EC 6.3.4.16, 6.3.5.5
  hydrogencarbonate + L-glutamine + 2 ATP + H2O = carbamoyl phosphate + L-glutamate + 2 ADP + phosphate + 2 H(+) [RHEA:18633] PMID:6243618
  hydrogencarbonate + NH4(+) + 2 ATP = carbamoyl phosphate + 2 ADP + phosphate + 2 H(+) [RHEA:18029] PMID:5857367, PMID:6243618
  Cofactors: Mg(2+), Mn(2+)
  Location: Mitochondrion matrix
  Function: Large subunit of the arginine-specific carbamoyl phosphate synthase (CPSase). CPSase catalyzes the formation of carbamoyl phosphate from the ammonia moiety of glutamine, hydrogencarbonate, and phosphate donated by ATP, the first step of the arginine biosynthetic pathway. The large subunit (synthetase) binds the substrates ammonia (free or transferred from glutamine from the small subunit), hydrogencarbonate and ATP and carries out an ATP-coupled ligase reaction, activating hydrogencarbonate by forming carboxy phosphate which reacts with ammonia to form carbamoyl phosphate.
  Evidence for the pathway: curator inference (PMID:5857368)
